Complex: LGR5\u2013Rspo2\u2013Znrf3 complex
Species: Mammalia
Database: CORUM
Functions: regulation of Wnt signaling pathway
Purification: x-ray crystallography
Reference: PMID 26123262

Subunits (3):
- LGR5: Leucine-rich repeat-containing G-protein coupled receptor 5
- Rspo2: R-spondin-2
- Znrf3: E3 ubiquitin-protein ligase ZNRF3
